dTDP-Qui4NAc biosynthesis, Glc-1P => dTDP-Qui4NAc
KEGG module M01026
Type: Pathway module

Reaction steps
Step 1: D-Glucose 1-phosphate => dTDP-glucose. dTTP + D-Glucose 1-phosphate <=> Diphosphate + dTDP-glucose (R02328, EC 2.7.7.24); catalysed by glucose-1-phosphate thymidylyltransferase (rfbA, rmlA, K00973). Genes: E. coli rfbA, rffH.
Step 2: dTDP-glucose => dTDP-4-oxo-6-deoxy-D-glucose. dTDP-glucose <=> dTDP-4-oxo-6-deoxy-D-glucose + H2O (R06513, EC 4.2.1.46); catalysed by dTDP-glucose 4,6-dehydratase (rfbB, rmlB, K01710). Genes: human TGDS; E. coli rfbB, rffG.
Step 3: dTDP-4-oxo-6-deoxy-D-glucose => dTDP-4-amino-4,6-dideoxy-D-glucose. dTDP-4-amino-4,6-dideoxy-D-glucose + 2-Oxoglutarate <=> dTDP-4-oxo-6-deoxy-D-glucose + L-Glutamate (R02773, EC 2.6.1.33); catalysed by dTDP-4-amino-4,6-dideoxy-D-glucose transaminase (vioA, K20429).
Step 4: dTDP-4-amino-4,6-dideoxy-D-glucose => dTDP-4-acetamido-4,6-dideoxy-D-glucose. Acetyl-CoA + dTDP-4-amino-4,6-dideoxy-D-glucose <=> CoA + dTDP-4-acetamido-4,6-dideoxy-D-glucose (R10174, EC 2.3.1.209); catalysed by dTDP-4-amino-4,6-dideoxy-D-glucose acyltransferase (vioB, K21379).

Required orthologs, block by block
Step 1: glucose-1-phosphate thymidylyltransferase (rfbA, rmlA, K00973)
Step 2: dTDP-glucose 4,6-dehydratase (rfbB, rmlB, K01710)
Step 3: dTDP-4-amino-4,6-dideoxy-D-glucose transaminase (vioA, K20429)
Step 4: dTDP-4-amino-4,6-dideoxy-D-glucose acyltransferase (vioB, K21379)

Logical definition
K00973 K01710 K20429 K21379

Pathways
- O-Antigen nucleotide sugar biosynthesis (map00541)
- Metabolic pathways (map01100)
- Biosynthesis of nucleotide sugars (map01250)
